Copper (part 3 of 4)
Rattus norvegicus, Comparative Toxicogenomics Database, MeSH D003300

- [Copper co-treated with Dietary Sucrose] results in increased expression of ISL2 mRNA (PMID 26033743)
- [Copper deficiency co-treated with tetrathiomolybdate] results in decreased expression of ITGB6 mRNA (PMID 22276220)
- [[Copper binds to neocuproine] which results in increased activity of MAPK8 protein] which results in increased phosphorylation of JUN protein (PMID 18056745)
- [Copper co-treated with Dietary Sucrose] results in increased expression of KCNC2 mRNA (PMID 26033743)
- [Copper co-treated with Dietary Sucrose] results in increased expression of KCNC3 mRNA (PMID 26033743)
- [Copper co-treated with Dietary Sucrose] results in increased expression of KCNG1 mRNA (PMID 26033743)
- [Copper co-treated with Dietary Sucrose] results in increased expression of KCNK2 mRNA (PMID 26033743)
- [Copper co-treated with Dietary Sucrose] results in increased expression of KCNK4 mRNA (PMID 26033743)
- [Copper co-treated with Dietary Sucrose] results in increased expression of KCNMA1 mRNA (PMID 26033743)
- [Copper co-treated with Dietary Sucrose] results in increased expression of KCNS2 mRNA (PMID 26033743)
- [Copper co-treated with Dietary Sucrose] results in increased expression of KCTD19 mRNA (PMID 26033743)
- Copper inhibits the reaction [Phenylephrine results in increased expression of KDR protein] (PMID 24903162)
- [Copper co-treated with Dietary Sucrose] results in increased expression of KEL mRNA (PMID 26033743)
- [Copper co-treated with Dietary Sucrose] results in increased expression of KRT75 mRNA (PMID 26033743)
- [Copper co-treated with Dietary Sucrose] results in increased expression of KRTAP14L mRNA (PMID 26033743)
- [Copper co-treated with Dietary Sucrose] results in increased expression of KRTAP15-1 mRNA (PMID 26033743)
- [Copper co-treated with Dietary Sucrose] results in increased expression of LAMA1 mRNA (PMID 26033743)
- [Copper co-treated with Dietary Sucrose] results in increased expression of LCN5 mRNA (PMID 26033743)
- [Copper co-treated with Dietary Sucrose] results in increased expression of LIN28A mRNA (PMID 26033743)
- [Copper co-treated with Dietary Sucrose] results in increased expression of LMLN mRNA (PMID 26033743)
- [Copper deficiency co-treated with tetrathiomolybdate] results in decreased expression of LOX mRNA (PMID 22276220)
- [Copper deficiency co-treated with tetrathiomolybdate] results in decreased expression of LOX protein (PMID 22276220)
- [Copper co-treated with Dietary Sucrose] results in increased expression of LRFN2 mRNA (PMID 26033743)
- [Copper co-treated with Dietary Sucrose] results in increased expression of LRRC25 mRNA (PMID 26033743)
- [Copper co-treated with Dietary Sucrose] results in increased expression of LRRC63 mRNA (PMID 26033743)
- [Copper co-treated with Dietary Sucrose] results in increased expression of LRRC9 mRNA (PMID 26033743)
- Acetylcysteine inhibits the reaction [[Copper co-treated with pyrrolidine dithiocarbamic acid] results in increased phosphorylation of MAP2K4 protein] (PMID 22085843)
- [Copper co-treated with pyrrolidine dithiocarbamic acid] results in increased phosphorylation of MAP2K4 protein (PMID 22085843)
- 2-(2-amino-3-methoxyphenyl)-4H-1-benzopyran-4-one inhibits the reaction [[Copper co-treated with pyrrolidine dithiocarbamic acid] results in increased phosphorylation of MAPK1 protein] (PMID 22085843)
- Acetylcysteine inhibits the reaction [[Copper co-treated with pyrrolidine dithiocarbamic acid] results in increased phosphorylation of MAPK1 protein] (PMID 22085843)
- [Copper co-treated with pyrrolidine dithiocarbamic acid] results in increased phosphorylation of MAPK1 protein (PMID 22085843)
- [Copper deficiency co-treated with tetrathiomolybdate] results in decreased phosphorylation of MAPK1 protein (PMID 22276220)
- MAPK1 protein affects the susceptibility to [Copper co-treated with pyrrolidine dithiocarbamic acid] (PMID 22085843)
- 2-(2-amino-3-methoxyphenyl)-4H-1-benzopyran-4-one inhibits the reaction [[Copper co-treated with pyrrolidine dithiocarbamic acid] results in increased phosphorylation of MAPK3 protein] (PMID 22085843)
- Acetylcysteine inhibits the reaction [[Copper co-treated with pyrrolidine dithiocarbamic acid] results in increased phosphorylation of MAPK3 protein] (PMID 22085843)
- bathocuproine sulfonate inhibits the reaction [[pyrrolidine dithiocarbamic acid co-treated with Copper] results in increased activity of MAPK3 protein] (PMID 10941151)
- [Copper binds to neocuproine] which results in increased activity of MAPK3 protein (PMID 18056745)
- [[Copper binds to neocuproine] which results in increased activity of MAPK3 protein] which results in increased phosphorylation of MBP protein (PMID 18056745)
- [Copper co-treated with pyrrolidine dithiocarbamic acid] results in increased phosphorylation of MAPK3 protein (PMID 22085843)
- [Copper deficiency co-treated with tetrathiomolybdate] results in decreased phosphorylation of MAPK3 protein (PMID 22276220)
- [pyrrolidine dithiocarbamic acid co-treated with Copper] results in increased activity of MAPK3 protein (PMID 10941151)
- Acetylcysteine inhibits the reaction [[Copper co-treated with pyrrolidine dithiocarbamic acid] results in increased phosphorylation of MAPK8 protein] (PMID 22085843)
- bathocuproine sulfonate inhibits the reaction [[Copper binds to neocuproine] which results in increased activity of MAPK8 protein] (PMID 18056745)
- bathocuproine sulfonate inhibits the reaction [[pyrrolidine dithiocarbamic acid co-treated with Copper] results in increased activity of MAPK8 protein] (PMID 10941151)
- [Copper binds to neocuproine] which results in increased activity of MAPK8 protein (PMID 18056745)
- [Copper co-treated with pyrrolidine dithiocarbamic acid] results in increased phosphorylation of MAPK8 protein (PMID 22085843)
- pyrazolanthrone inhibits the reaction [[Copper co-treated with pyrrolidine dithiocarbamic acid] results in increased phosphorylation of MAPK8 protein] (PMID 22085843)
- [pyrrolidine dithiocarbamic acid co-treated with Copper] results in increased activity of MAPK8 protein (PMID 10941151)
- Acetylcysteine inhibits the reaction [[Copper co-treated with pyrrolidine dithiocarbamic acid] results in increased phosphorylation of MAPK9 protein] (PMID 22085843)
- [Copper co-treated with pyrrolidine dithiocarbamic acid] results in increased phosphorylation of MAPK9 protein (PMID 22085843)
- pyrazolanthrone inhibits the reaction [[Copper co-treated with pyrrolidine dithiocarbamic acid] results in increased phosphorylation of MAPK9 protein] (PMID 22085843)
- [Copper co-treated with Dietary Sucrose] results in increased expression of MEP1A mRNA (PMID 26033743)
- [Copper co-treated with Dietary Sucrose] results in decreased expression of METTL8 mRNA (PMID 26033743)
- Copper deficiency inhibits the reaction [[diisopropanolnitrosamine co-treated with Propylthiouracil] results in increased expression of MKI67 protein] (PMID 19497425)
- Copper inhibits the reaction [[diisopropanolnitrosamine co-treated with Propylthiouracil] results in increased expression of MKI67 protein] (PMID 19497425)
- [Copper co-treated with Dietary Sucrose] results in decreased expression of MMD2 mRNA (PMID 26033743)
- [glycyl-histidyl-lysine co-treated with Copper] results in increased expression of MMP2 mRNA (PMID 11045606)
- [glycyl-histidyl-lysine co-treated with Copper] results in increased secretion of MMP2 protein (PMID 11045606)
- [Copper co-treated with Dietary Sucrose] results in increased expression of MPIG6B mRNA (PMID 26033743)
- [Copper Sulfate results in increased abundance of Copper] which results in increased activity of MPO protein (PMID 32881150)
- Rutin inhibits the reaction [[Copper Sulfate results in increased abundance of Copper] which results in increased activity of MPO protein] (PMID 32881150)
- [Copper co-treated with Dietary Sucrose] results in decreased expression of MRC2 mRNA (PMID 26033743)
- [Copper co-treated with Dietary Sucrose] results in decreased expression of MT2A mRNA (PMID 26033743)
- [Copper co-treated with Dietary Sucrose] results in increased expression of MTHFD2 mRNA (PMID 26033743)
- [Fructose co-treated with Copper deficiency] results in decreased expression of MTTP mRNA (PMID 25813056)
- [Copper co-treated with Dietary Sucrose] results in increased expression of MYH3 mRNA (PMID 26033743)
- [Copper co-treated with Dietary Sucrose] results in increased expression of MYL7 mRNA (PMID 26033743)
- [Copper co-treated with Dietary Sucrose] results in increased expression of MYT1 mRNA (PMID 26033743)
- [Copper co-treated with Dietary Sucrose] results in increased expression of NALF1 mRNA (PMID 26033743)
- [Copper co-treated with Dietary Sucrose] results in increased expression of NEB mRNA (PMID 26033743)
- [Copper co-treated with Dietary Sucrose] results in increased expression of NEMP2 mRNA (PMID 26033743)
- [Copper co-treated with Dietary Sucrose] results in increased expression of NEURL1B mRNA (PMID 26033743)
- [Iron co-treated with Diethylnitrosamine co-treated with Copper] results in increased expression of NFE2L2 mRNA (PMID 20302851)
- tempol inhibits the reaction [Copper results in increased activity of NFKB1 protein] (PMID 16987042)
- [Copper co-treated with Diethylnitrosamine co-treated with Iron] results in decreased expression of NFKBIA mRNA (PMID 20302851)
- [Copper co-treated with Diethylnitrosamine] results in decreased expression of NFKBIA mRNA (PMID 20302851)
- [Ascorbic Acid co-treated with Vitamin E co-treated with beta Carotene co-treated with Copper] inhibits the reaction [Streptozocin results in increased expression of NOS2 mRNA] (PMID 18779489)
- Copper inhibits the reaction [[Dietary Sucrose co-treated with Copper deficiency] results in increased expression of NOS2 mRNA] (PMID 24425765)
- [Copper Sulfate results in increased abundance of Copper] which results in increased expression of NOS2 protein (PMID 32881150)
- [Dietary Sucrose co-treated with Copper deficiency] results in increased expression of NOS2 mRNA (PMID 24425765)
- [Iron co-treated with Diethylnitrosamine co-treated with Copper] results in decreased expression of NOS2 mRNA (PMID 20302851)
- Rutin inhibits the reaction [[Copper Sulfate results in increased abundance of Copper] which results in increased expression of NOS2 protein] (PMID 32881150)
- tempol inhibits the reaction [Copper results in increased expression of NOS2 protein] (PMID 16987042)
- [Copper co-treated with Dietary Sucrose] results in increased expression of NRG2 mRNA (PMID 26033743)
- [Copper co-treated with Dietary Sucrose] results in increased expression of OLR1 mRNA (PMID 26033743)
- Copper inhibits the reaction [enkephalin, Ser(2), Leu(5), Thr(6)- binds to OPRD1 protein] (PMID 2162496)
- Copper inhibits the reaction [Ethylketocyclazocine binds to OPRK1 protein] (PMID 2162496)
- Copper inhibits the reaction [Enkephalin, Ala(2)-MePhe(4)-Gly(5)- binds to OPRM1 protein] (PMID 2162496)
- [Copper co-treated with Dietary Sucrose] results in increased expression of OR10AG57 mRNA (PMID 26033743)
- [Copper co-treated with Dietary Sucrose] results in increased expression of OR10AK7E mRNA (PMID 26033743)
- [Copper co-treated with Dietary Sucrose] results in increased expression of OR10D1 mRNA (PMID 26033743)
- [Copper co-treated with Dietary Sucrose] results in increased expression of OR10G3C mRNA (PMID 26033743)
- [Copper co-treated with Dietary Sucrose] results in increased expression of OR11H4C mRNA (PMID 26033743)
- [Copper co-treated with Dietary Sucrose] results in increased expression of OR13A27C mRNA (PMID 26033743)
- [Copper co-treated with Dietary Sucrose] results in increased expression of OR14J5B mRNA (PMID 26033743)
- [Copper co-treated with Dietary Sucrose] results in increased expression of OR1A1 mRNA (PMID 26033743)
- [Copper co-treated with Dietary Sucrose] results in increased expression of OR1N1B mRNA (PMID 26033743)
- [Copper co-treated with Dietary Sucrose] results in increased expression of OR1P1 mRNA (PMID 26033743)
- [Copper co-treated with Dietary Sucrose] results in increased expression of OR1P1E mRNA (PMID 26033743)
- [Copper co-treated with Dietary Sucrose] results in increased expression of OR2AG2B mRNA (PMID 26033743)
- [Copper co-treated with Dietary Sucrose] results in increased expression of OR2AK4C mRNA (PMID 26033743)
- [Copper co-treated with Dietary Sucrose] results in increased expression of OR2AK6E mRNA (PMID 26033743)
- [Copper co-treated with Dietary Sucrose] results in increased expression of OR2D2B mRNA (PMID 26033743)
- [Copper co-treated with Dietary Sucrose] results in increased expression of OR2T29 mRNA (PMID 26033743)
- [Copper co-treated with Dietary Sucrose] results in increased expression of OR2Y12 mRNA (PMID 26033743)
- [Copper co-treated with Dietary Sucrose] results in increased expression of OR2Z2 mRNA (PMID 26033743)
- [Copper co-treated with Dietary Sucrose] results in increased expression of OR3A1 mRNA (PMID 26033743)
- [Copper co-treated with Dietary Sucrose] results in increased expression of OR4A69 mRNA (PMID 26033743)
- [Copper co-treated with Dietary Sucrose] results in increased expression of OR4A71 mRNA (PMID 26033743)
- [Copper co-treated with Dietary Sucrose] results in increased expression of OR4B1 mRNA (PMID 26033743)
- [Copper co-treated with Dietary Sucrose] results in increased expression of OR4C112B mRNA (PMID 26033743)
- [Copper co-treated with Dietary Sucrose] results in increased expression of OR4F14D mRNA (PMID 26033743)
- [Copper co-treated with Dietary Sucrose] results in increased expression of OR4F14E mRNA (PMID 26033743)
- [Copper co-treated with Dietary Sucrose] results in increased expression of OR51AB3 mRNA (PMID 26033743)
- [Copper co-treated with Dietary Sucrose] results in increased expression of OR51F1G mRNA (PMID 26033743)
- [Copper co-treated with Dietary Sucrose] results in increased expression of OR51F23C mRNA (PMID 26033743)
- [Copper co-treated with Dietary Sucrose] results in increased expression of OR51V8 mRNA (PMID 26033743)
- [Copper co-treated with Dietary Sucrose] results in increased expression of OR52A5 mRNA (PMID 26033743)
- [Copper co-treated with Dietary Sucrose] results in increased expression of OR52H2 mRNA (PMID 26033743)
- [Copper co-treated with Dietary Sucrose] results in increased expression of OR52N4E mRNA (PMID 26033743)
- [Copper co-treated with Dietary Sucrose] results in increased expression of OR52R1 mRNA (PMID 26033743)
- [Copper co-treated with Dietary Sucrose] results in increased expression of OR56B6 mRNA (PMID 26033743)
- [Copper co-treated with Dietary Sucrose] results in increased expression of OR5AC16 mRNA (PMID 26033743)
- [Copper co-treated with Dietary Sucrose] results in increased expression of OR5AC23 mRNA (PMID 26033743)
- [Copper co-treated with Dietary Sucrose] results in increased expression of OR5G27B mRNA (PMID 26033743)
- [Copper co-treated with Dietary Sucrose] results in increased expression of OR5T5 mRNA (PMID 26033743)
- [Copper co-treated with Dietary Sucrose] results in increased expression of OR6C35D mRNA (PMID 26033743)
- [Copper co-treated with Dietary Sucrose] results in increased expression of OR6C69E mRNA (PMID 26033743)
- [Copper co-treated with Dietary Sucrose] results in increased expression of OR6C88 mRNA (PMID 26033743)
- [Copper co-treated with Dietary Sucrose] results in increased expression of OR7A36 mRNA (PMID 26033743)
- [Copper co-treated with Dietary Sucrose] results in increased expression of OR7A38 mRNA (PMID 26033743)
- [Copper co-treated with Dietary Sucrose] results in increased expression of OR7E171D mRNA (PMID 26033743)
- [Copper co-treated with Dietary Sucrose] results in increased expression of OR7G25 mRNA (PMID 26033743)
- [Copper co-treated with Dietary Sucrose] results in increased expression of OR8B57 mRNA (PMID 26033743)
- [Copper co-treated with Dietary Sucrose] results in increased expression of OR8J3 mRNA (PMID 26033743)
- [Copper co-treated with Dietary Sucrose] results in increased expression of OR8K23 mRNA (PMID 26033743)
- [Copper co-treated with Dietary Sucrose] results in increased expression of OTX2 mRNA (PMID 26033743)
- Copper promotes the reaction [Adenosine Triphosphate results in increased activity of P2RX2 protein] (PMID 19793987)
- Copper inhibits the reaction [Adenosine Triphosphate results in increased activity of P2RX4 protein] (PMID 10737610, 15629187, 19793987)
- Copper inhibits the reaction [Zinc promotes the reaction [Adenosine Triphosphate results in increased activity of P2RX4 protein]] (PMID 10737610)
- [Mercury co-treated with Copper] inhibits the reaction [Adenosine Triphosphate results in increased activity of P2RX4 protein] (PMID 15629187)
- Copper binds to and affects the activity of PAM protein (PMID 22080626)
- [Copper co-treated with Dietary Sucrose] results in increased expression of PEBP4 mRNA (PMID 26033743)
- [Copper co-treated with Dietary Sucrose] results in increased expression of PFKFB3 mRNA (PMID 26033743)
- [Copper co-treated with Dietary Sucrose] results in increased expression of PGR15L mRNA (PMID 26033743)
- [Copper co-treated with Dietary Sucrose] results in increased expression of PIRT mRNA (PMID 26033743)
- [Copper co-treated with Dietary Sucrose] results in increased expression of PLEKHD1 mRNA (PMID 26033743)
- [Copper co-treated with Dietary Sucrose] results in increased expression of PLK4 mRNA (PMID 26033743)
- [Copper co-treated with Dietary Sucrose] results in increased expression of PLP1 mRNA (PMID 26033743)
- [Copper co-treated with Dietary Sucrose] results in increased expression of PMFBP1 mRNA (PMID 26033743)
- [Nitrofurazone co-treated with POR protein co-treated with Copper] results in increased abundance of 8-Hydroxy-2'-Deoxyguanosine (PMID 15488632)
- [Copper co-treated with Dietary Sucrose] results in decreased expression of POU3F3 mRNA (PMID 26033743)
- [Copper co-treated with Dietary Sucrose] results in increased expression of PPP1R1C mRNA (PMID 26033743)
- [Phenylephrine co-treated with Copper] results in increased activity of PRKG1 protein (PMID 26168186)
- VIM mutant form inhibits the reaction [[Copper co-treated with Phenylephrine] results in increased activity of PRKG1 protein] (PMID 26168186)
- PRL protein promotes the reaction [SLC31A1 protein results in increased secretion of Copper] (PMID 16741141)
- [Copper co-treated with Dietary Sucrose] results in increased expression of PRL3D2 mRNA (PMID 26033743)
- PRNP protein results in increased uptake of Copper (PMID 19957168, 22362149)
- [PRNP protein results in increased uptake of Copper] which results in increased activity of SOD1 protein (PMID 22362149)
- [Copper co-treated with Dietary Sucrose] results in decreased expression of PRR15 mRNA (PMID 26033743)
- [Copper co-treated with Dietary Sucrose] results in increased expression of PRRT4 mRNA (PMID 26033743)
- [Copper co-treated with Dietary Sucrose] results in increased expression of PSAPL1 mRNA (PMID 26033743)
- [Copper co-treated with Dietary Sucrose] results in increased expression of PTCHD1 mRNA (PMID 26033743)
- [Copper co-treated with Dietary Sucrose] results in increased expression of PTGES mRNA (PMID 26033743)
- [Copper co-treated with Diethylnitrosamine co-treated with Iron] results in increased expression of PTGS2 protein (PMID 20302851)
- [Copper Sulfate results in increased abundance of Copper] which results in increased expression of PTGS2 protein (PMID 32881150)
- Rutin inhibits the reaction [[Copper Sulfate results in increased abundance of Copper] which results in increased expression of PTGS2 protein] (PMID 32881150)
- tempol inhibits the reaction [Copper results in increased expression of PTGS2 mRNA] (PMID 16987042)
- [Copper deficiency co-treated with tetrathiomolybdate] results in decreased phosphorylation of PTK2 protein (PMID 22276220)
- [Copper co-treated with Dietary Sucrose] results in increased expression of PYCR1 mRNA (PMID 26033743)
- [Copper co-treated with Dietary Sucrose] results in increased expression of RCOR2 mRNA (PMID 26033743)
- [Copper Sulfate results in increased abundance of Copper] which results in increased expression of RELA protein (PMID 34577062)
- Curcumin inhibits the reaction [[Copper Sulfate results in increased abundance of Copper] which results in increased expression of RELA protein] (PMID 34577062)
- Deferoxamine inhibits the reaction [[Copper Sulfate results in increased abundance of Copper] which results in increased expression of RELA protein] (PMID 34577062)
- tempol inhibits the reaction [Copper results in increased activity of RELA protein] (PMID 16987042)
- [Copper co-treated with Dietary Sucrose] results in increased expression of RHD mRNA (PMID 26033743)
- [Copper co-treated with Dietary Sucrose] results in increased expression of RPH3A mRNA (PMID 26033743)
- [Copper co-treated with Dietary Sucrose] results in decreased expression of RT1-CE10 mRNA (PMID 26033743)
- [Copper co-treated with Dietary Sucrose] results in increased expression of RT1-M5 mRNA (PMID 26033743)
- [Copper co-treated with Dietary Sucrose] results in increased expression of RUNX2 mRNA (PMID 26033743)
- [Fructose co-treated with Copper deficiency] results in decreased expression of SCD1 mRNA (PMID 25813056)
- gadolinium chloride promotes the reaction [[Fructose co-treated with Copper deficiency] results in decreased expression of SCD1 mRNA] (PMID 25813056)
- [Copper co-treated with Dietary Sucrose] results in increased expression of SCRT1 mRNA (PMID 26033743)
- [Copper co-treated with Dietary Sucrose] results in increased expression of SELE mRNA (PMID 26033743)
- [Copper co-treated with Dietary Sucrose] results in increased expression of SFTPB mRNA (PMID 26033743)
- Copper inhibits the reaction [Potassium results in increased expression of SHANK2 protein] (PMID 25007851)
- Copper inhibits the reaction [zinc chloride results in increased expression of SHANK2 protein] (PMID 25007851)
- Copper inhibits the reaction [Potassium results in increased expression of SHANK3 protein] (PMID 25007851)
- Copper inhibits the reaction [zinc chloride results in increased expression of SHANK3 protein] (PMID 25007851)
- [Copper co-treated with Dietary Sucrose] results in increased expression of SHC4 mRNA (PMID 26033743)
- [Copper co-treated with Dietary Sucrose] results in increased expression of SHISA2 mRNA (PMID 26033743)
- [Deferoxamine promotes the reaction [Doxorubicin results in increased expression of SLC11A2 protein]] which results in increased uptake of Copper (PMID 24089420)
- [[manganese chloride results in increased expression of SLC11A2 protein] which results in increased abundance of Manganese] which affects the abundance of Copper (PMID 25575534)
- [[Manganese results in increased expression of SLC11A2 protein] which results in increased abundance of Manganese] which affects the abundance of Copper (PMID 25575534)
- [Copper co-treated with Dietary Sucrose] results in increased expression of SLC23A3 mRNA (PMID 26033743)
- [Copper co-treated with Dietary Sucrose] results in increased expression of SLC28A1 mRNA (PMID 26033743)
- Copper inhibits the reaction [SLC31A1 protein results in increased import of Oxaliplatin] (PMID 23123662)
- Fructose inhibits the reaction [Copper deficiency results in increased expression of SLC31A1 protein] (PMID 21781943)
- lead acetate promotes the reaction [SLC31A1 protein results in increased uptake of Copper] (PMID 24316150)
- Silver inhibits the reaction [SLC31A1 protein results in increased import of Copper] (PMID 23123662)
- SLC31A1 mutant form inhibits the reaction [Lead results in decreased export of Copper] (PMID 24316150)
- SLC31A1 protein results in increased import of Copper (PMID 23123662)
- SLC31A1 protein results in increased secretion of Copper (PMID 16741141)
- SLC31A1 protein results in increased transport of Copper (PMID 22465424)
- SLC31A1 protein results in increased uptake of Copper (PMID 24316150)
- Zinc inhibits the reaction [SLC31A1 protein results in increased import of Copper] (PMID 23123662)
- [Copper co-treated with Dietary Sucrose] results in increased expression of SLC38A8 mRNA (PMID 26033743)
- [Copper co-treated with Dietary Sucrose] results in increased expression of SLC45A2 mRNA (PMID 26033743)
- [Copper co-treated with Dietary Sucrose] results in increased expression of SLC46A2 mRNA (PMID 26033743)
- [Copper co-treated with Dietary Sucrose] results in increased expression of SLC6A2 mRNA (PMID 26033743)
- [Copper co-treated with Dietary Sucrose] results in increased expression of SLC6A5 mRNA (PMID 26033743)
- [Copper co-treated with Dietary Sucrose] results in increased expression of SLCO6D1 mRNA (PMID 26033743)
- [Copper co-treated with Dietary Sucrose] results in increased expression of SLIT2 mRNA (PMID 26033743)
- [Copper co-treated with Dietary Sucrose] results in increased expression of SMGC mRNA (PMID 26033743)
- [Copper co-treated with Dietary Sucrose] results in increased expression of SMPTB mRNA (PMID 26033743)
- [aminoacetone co-treated with Copper] results in increased expression of SOD1 mRNA (PMID 18729331)
- Chlorpromazine inhibits the reaction [Copper inhibits the reaction [Trientine results in decreased activity of SOD1 protein]] (PMID 22362149)
- [Copper deficiency co-treated with Dietary Sucrose] results in decreased activity of SOD1 protein (PMID 19539026)
- Copper deficiency results in decreased expression of and results in decreased activity of SOD1 protein (PMID 11516174)
- Copper inhibits the reaction [Trientine results in decreased activity of SOD1 protein] (PMID 22362149)
- [Fructose co-treated with Copper deficiency] results in decreased expression of SOD1 protein (PMID 21781943)
- Sucrose inhibits the reaction [Copper inhibits the reaction [Trientine results in decreased activity of SOD1 protein]] (PMID 22362149)
- [aminoacetone co-treated with Copper] results in increased expression of SOD2 mRNA (PMID 18729331)
- [Ascorbic Acid co-treated with Vitamin E co-treated with beta Carotene co-treated with Copper] inhibits the reaction [Streptozocin results in decreased expression of SOD2 mRNA] (PMID 18779489)
